Left side:
- CDP-alpha-D-glucose [CDP-α-D-glucose(2−)]: CHEBI:137927; formula C15H23N3O16P2, charge -2; SMILES Nc1ccn([C@@H]2O[C@H](COP(=O)([O-])OP(=O)([O-])O[C@H]3O[C@H](CO)[C@@H](O)[C@H](O)[C@H]3O)[C@@H](O)[C@H]2O)c(=O)n1
- D-glucose 6-phosphate [D-glucopyranose 6-phosphate(2−)]: CHEBI:61548; formula C6H11O9P, charge -2; SMILES O=P([O-])([O-])OC[C@H]1OC(O)[C@H](O)[C@@H](O)[C@@H]1O
Right side:
- alpha,alpha-trehalose 6-phosphate [α,α-trehalose 6-phosphate(2−)]: CHEBI:58429; formula C12H21O14P, charge -2; SMILES O=P([O-])([O-])OC[C@H]1O[C@H](O[C@H]2O[C@H](CO)[C@@H](O)[C@H](O)[C@H]2O)[C@H](O)[C@@H](O)[C@@H]1O
- CDP [CDP(3−)]: CHEBI:58069; formula C9H12N3O11P2, charge -3; SMILES Nc1ccn([C@@H]2O[C@H](COP(=O)([O-])OP(=O)([O-])[O-])[C@@H](O)[C@H]2O)c(=O)n1
- H(+) [hydron]: CHEBI:15378; formula H, charge 1; SMILES [H+]
Reaction SMILES (left to right): NC1=NC(=O)N([C@@H]2O[C@H](COP(=O)([O-])OP(=O)([O-])O[C@H]3O[C@H](CO)[C@@H](O)[C@H](O)[C@H]3O)[C@@H](O)[C@H]2O)C=C1.O=P([O-])([O-])OC[C@H]1OC(O)[C@H](O)[C@@H](O)[C@@H]1O>>O=P([O-])([O-])OC[C@H]1O[C@H](O[C@H]2O[C@H](CO)[C@@H](O)[C@H](O)[C@H]2O)[C@H](O)[C@@H](O)[C@@H]1O.NC1=NC(=O)N([C@@H]2O[C@H](COP(=O)([O-])OP(=O)([O-])[O-])[C@@H](O)[C@H]2O)C=C1.[H+]
Status: approved, chemically balanced.

Enzymes curated in Swiss-Prot (16 proteins, 16 organisms):
- Mycobacterium tuberculosis (strain ATCC 25618 / H37Rv): otsA, Trehalose-6-phosphate synthase (P9WN11; experimental; PMID:12473104)
- Mycolicibacterium smegmatis (strain ATCC 700084 / mc(2)155) (Mycobacterium smegmatis): otsA, Trehalose-6-phosphate synthase (A0R4M9; experimental)
- Mycobacterium avium (strain 104): otsA, Trehalose-6-phosphate synthase (A0QAK7; by similarity)
- Mycobacterium bovis (strain ATCC BAA-935 / AF2122/97): otsA, Trehalose-6-phosphate synthase (Q7TWE1; by similarity)
- Mycobacterium bovis (strain BCG / Pasteur 1173P2): otsA, Trehalose-6-phosphate synthase (A1KPH5; by similarity)
- Mycobacterium leprae (strain TN): otsA, Trehalose-6-phosphate synthase (Q50167; by similarity)
- Mycobacterium marinum (strain ATCC BAA-535 / M): otsA, Trehalose-6-phosphate synthase (B2HHY2; by similarity)
- Mycobacterium sp. (strain JLS): otsA, Trehalose-6-phosphate synthase (A3Q6H9; by similarity)
- Mycobacterium sp. (strain KMS): otsA, Trehalose-6-phosphate synthase (A1UM30; by similarity)
- Mycobacterium sp. (strain MCS): otsA, Trehalose-6-phosphate synthase (Q1B321; by similarity)
- Mycobacterium tuberculosis (strain ATCC 25177 / H37Ra): otsA, Trehalose-6-phosphate synthase (A5U8G5; by similarity)
- Mycobacterium tuberculosis (strain CDC 1551 / Oshkosh): otsA, Trehalose-6-phosphate synthase (P9WN10; by similarity)
- Mycobacterium ulcerans (strain Agy99): otsA, Trehalose-6-phosphate synthase (A0PUT6; by similarity)
- Mycolicibacterium gilvum (strain PYR-GCK) (Mycobacterium gilvum (strain PYR-GCK)): otsA, Trehalose-6-phosphate synthase (A4T7Q6; by similarity)
- Mycolicibacterium paratuberculosis (strain ATCC BAA-968 / K-10) (Mycobacterium paratuberculosis): otsA, Trehalose-6-phosphate synthase (Q743L8; by similarity)
- Mycolicibacterium vanbaalenii (strain DSM 7251 / JCM 13017 / BCRC 16820 / KCTC 9966 / NRRL B-24157 / PYR-1) (Mycobacterium vanbaalenii): otsA, Trehalose-6-phosphate synthase (A1TFL3; by similarity)

Literature: PMID:12473104

These participants make up RHEA:53884: CDP-alpha-D-glucose + D-glucose 6-phosphate = alpha,alpha-trehalose 6-phosphate + CDP + H(+)
Comment: Cited by: "Properties of a trehalose phosphate synthetase from Mycobacterium smegmatis. Activation of the enzyme by polynucleotides and other polyanions." Lapp D., Patterson B.W., Elbein A.D. J. Biol. Chem. 246:4567-4579(1971)
Specific form of: a ribonucleoside 5'-diphosphate-alpha-D-glucose + D-glucose 6-phosphate = alpha,alpha-trehalose 6-phosphate + a ribonucleoside 5'-diphosphate + H(+) (RHEA:54132)
